Critical role of the sphingolipid pathway in stroke: a review of current utility and potential therapeutic targets
Critical role of the sphingolipid pathway in stroke: a review of current utility and potential therapeutic targets. Na Sun, et al. Transl Stroke Res. ;7(5):420-438. PMC5016220, F2

S1P can combine with five S1P receptors which is S1P1–5. These modulate diverse intracellular signals pathways dependent upon the coupled G proteins and expression of each receptor in specific cell types. S1P1–5 couples with the Gi subunit and can function in vasorelaxation and cell survival, proliferation and migration as well as barrier integrity, S1P2–5 can couple with G12/13 and play a role in cell migration barrier integrity and migration in oligodendrocyte precursor cells, and S1P2–3 couple with Gq which play a part in vasoconstriction.PI3K, phosphatidylinositide 3 kinases; PKB, protein kinase B; PLC, phospholipase C.

Automatic matches of the figure's words to Homo sapiens gene names (unchecked): S1PR1, S1PR2, S1PR3, S1PR4, RHO
